Protein ubiquitination: steps and enzymes across species (part 7 of 7)

Class: Protein modification. Curated in 159 organisms.

- Speckle-type POZ protein A, 1 protein
- Speckle-type POZ protein B, 1 protein
- E3 ubiquitin-protein ligase synoviolin A (EC 2.3.2.27), 1 protein: S-ubiquitinyl-[E2 ubiquitin-conjugating enzyme]-L-cysteine + [acceptor protein]-L-lysine = [E2 ubiquitin-conjugating enzyme]-L-cysteine + N(6)-ubiquitinyl-[acceptor protein]-L-lysine.
- E3 ubiquitin-protein ligase synoviolin B (EC 2.3.2.27), 1 protein: S-ubiquitinyl-[E2 ubiquitin-conjugating enzyme]-L-cysteine + [acceptor protein]-L-lysine = [E2 ubiquitin-conjugating enzyme]-L-cysteine + N(6)-ubiquitinyl-[acceptor protein]-L-lysine.
- TNF receptor-associated factor 6-A (EC 2.3.2.27), 1 protein: S-ubiquitinyl-[E2 ubiquitin-conjugating enzyme]-L-cysteine + [acceptor protein]-L-lysine = [E2 ubiquitin-conjugating enzyme]-L-cysteine + N(6)-ubiquitinyl-[acceptor protein]-L-lysine.
- TNF receptor-associated factor 6-B (EC 2.3.2.27), 1 protein: S-ubiquitinyl-[E2 ubiquitin-conjugating enzyme]-L-cysteine + [acceptor protein]-L-lysine = [E2 ubiquitin-conjugating enzyme]-L-cysteine + N(6)-ubiquitinyl-[acceptor protein]-L-lysine.
- Ubiquitin-conjugating enzyme E2 S-A (EC 2.3.2.23), 1 protein: S-ubiquitinyl-[E1 ubiquitin-activating enzyme]-L-cysteine + [E2 ubiquitin-conjugating enzyme]-L-cysteine = [E1 ubiquitin-activating enzyme]-L-cysteine + S-ubiquitinyl-[E2 ubiquitin-conjugating enzyme]-L-cysteine.
- Ubiquitin-conjugating enzyme E2 S-B (EC 2.3.2.23), 1 protein: S-ubiquitinyl-[E1 ubiquitin-activating enzyme]-L-cysteine + [E2 ubiquitin-conjugating enzyme]-L-cysteine = [E1 ubiquitin-activating enzyme]-L-cysteine + S-ubiquitinyl-[E2 ubiquitin-conjugating enzyme]-L-cysteine.
- Ubiquitin-conjugating enzyme E2 S-C (EC 2.3.2.23), 1 protein: S-ubiquitinyl-[E1 ubiquitin-activating enzyme]-L-cysteine + [E2 ubiquitin-conjugating enzyme]-L-cysteine = [E1 ubiquitin-activating enzyme]-L-cysteine + S-ubiquitinyl-[E2 ubiquitin-conjugating enzyme]-L-cysteine.
- Ubiquitin-conjugating enzyme E2 W (EC 2.3.2.25, 2.3.2.23), 1 protein: S-ubiquitinyl-[E1 ubiquitin-activating enzyme]-L-cysteine + [E2 ubiquitin-conjugating enzyme]-L-cysteine = [E1 ubiquitin-activating enzyme]-L-cysteine + S-ubiquitinyl-[E2 ubiquitin-conjugating enzyme]-L-cysteine.; S-ubiquitinyl-[E1 ubiquitin-activating enzyme]-L-cysteine + [acceptor protein]-N-terminal-amino acid = [E1 ubiquitin-activating enzyme]-L-cysteine + N-terminal-ubiquitinyl-[acceptor protein].
- E3 ubiquitin-protein ligase RNF146-A (EC 2.3.2.27), 1 protein: S-ubiquitinyl-[E2 ubiquitin-conjugating enzyme]-L-cysteine + [acceptor protein]-L-lysine = [E2 ubiquitin-conjugating enzyme]-L-cysteine + N(6)-ubiquitinyl-[acceptor protein]-L-lysine.
- E3 ubiquitin-protein ligase RNF146-B (EC 2.3.2.27), 1 protein: S-ubiquitinyl-[E2 ubiquitin-conjugating enzyme]-L-cysteine + [acceptor protein]-L-lysine = [E2 ubiquitin-conjugating enzyme]-L-cysteine + N(6)-ubiquitinyl-[acceptor protein]-L-lysine.
- Bifunctional serine/threonine-protein kinase/NEDD4-like E3 ubiquitin-protein ligase (EC 2.7.11.1, 2.3.2.26), 1 protein: L-seryl-[protein] + ATP = O-phospho-L-seryl-[protein] + ADP + H(+); L-threonyl-[protein] + ATP = O-phospho-L-threonyl-[protein] + ADP + H(+); S-ubiquitinyl-[E2 ubiquitin-conjugating enzyme]-L-cysteine + [acceptor protein]-L-lysine = [E2 ubiquitin-conjugating enzyme]-L-cysteine + N(6)-ubiquitinyl-[acceptor protein]-L-lysine.
- Probable E3 ubiquitin-protein ligase DDB_G0283893 (EC 2.3.2.-), 1 protein
- E3 ubiquitin-protein ligase DDB_G0292642 (EC 2.3.2.31), 1 protein: [E2 ubiquitin-conjugating enzyme]-S-ubiquitinyl-L-cysteine + [acceptor protein]-L-lysine = [E2 ubiquitin-conjugating enzyme]-L-cysteine + [acceptor protein]-N(6)-ubiquitinyl-L-lysine.
- Ubiquitin-conjugating enzyme E2 J2-like (EC 2.3.2.23), 1 protein: S-ubiquitinyl-[E1 ubiquitin-activating enzyme]-L-cysteine + [E2 ubiquitin-conjugating enzyme]-L-cysteine = [E1 ubiquitin-activating enzyme]-L-cysteine + S-ubiquitinyl-[E2 ubiquitin-conjugating enzyme]-L-cysteine.
- Anaphase-promoting complex subunit 3, 1 protein
- Probable E3 ubiquitin-protein ligase bre1 (EC 2.3.2.27), 1 protein: S-ubiquitinyl-[E2 ubiquitin-conjugating enzyme]-L-cysteine + [acceptor protein]-L-lysine = [E2 ubiquitin-conjugating enzyme]-L-cysteine + N(6)-ubiquitinyl-[acceptor protein]-L-lysine.
- E3 ubiquitin-protein ligase cblA (EC 2.3.2.27), 1 protein: S-ubiquitinyl-[E2 ubiquitin-conjugating enzyme]-L-cysteine + [acceptor protein]-L-lysine = [E2 ubiquitin-conjugating enzyme]-L-cysteine + N(6)-ubiquitinyl-[acceptor protein]-L-lysine.
- Anaphase-promoting complex subunit cdc20, 1 protein
- Anaphase-promoting complex subunit cdc26, 1 protein
- Anaphase-promoting complex subunit cdh1, 1 protein
- Putative mediator of RNA polymerase II transcription subunit 8, 1 protein
- Putative peroxisome assembly protein 12, 1 protein
- Peroxisome biogenesis factor 2 (EC 2.3.2.36), 1 protein: [E2 ubiquitin-conjugating enzyme]-S-ubiquitinyl-L-cysteine + [acceptor protein]-L-cysteine = [E2 ubiquitin-conjugating enzyme]-L-cysteine + [acceptor protein]-S-ubiquitinyl-L-cysteine.
- Probable E3 ubiquitin-protein ligase rbrA (EC 2.3.2.31), 1 protein: [E2 ubiquitin-conjugating enzyme]-S-ubiquitinyl-L-cysteine + [acceptor protein]-L-lysine = [E2 ubiquitin-conjugating enzyme]-L-cysteine + [acceptor protein]-N(6)-ubiquitinyl-L-lysine.
- Ubiquitin conjugating enzyme E2 B (EC 2.3.2.23), 1 protein: S-ubiquitinyl-[E1 ubiquitin-activating enzyme]-L-cysteine + [E2 ubiquitin-conjugating enzyme]-L-cysteine = [E1 ubiquitin-activating enzyme]-L-cysteine + S-ubiquitinyl-[E2 ubiquitin-conjugating enzyme]-L-cysteine.
- Probable ubiquitin-conjugating enzyme E2 C (EC 2.3.2.23), 1 protein: S-ubiquitinyl-[E1 ubiquitin-activating enzyme]-L-cysteine + [E2 ubiquitin-conjugating enzyme]-L-cysteine = [E1 ubiquitin-activating enzyme]-L-cysteine + S-ubiquitinyl-[E2 ubiquitin-conjugating enzyme]-L-cysteine.
- Probable ubiquitin-conjugating enzyme E2 N (EC 2.3.2.23), 1 protein: S-ubiquitinyl-[E1 ubiquitin-activating enzyme]-L-cysteine + [E2 ubiquitin-conjugating enzyme]-L-cysteine = [E1 ubiquitin-activating enzyme]-L-cysteine + S-ubiquitinyl-[E2 ubiquitin-conjugating enzyme]-L-cysteine.
- Probable ubiquitin-conjugating enzyme E2 W (EC 2.3.2.23, 2.3.2.25), 1 protein: S-ubiquitinyl-[E1 ubiquitin-activating enzyme]-L-cysteine + [E2 ubiquitin-conjugating enzyme]-L-cysteine = [E1 ubiquitin-activating enzyme]-L-cysteine + S-ubiquitinyl-[E2 ubiquitin-conjugating enzyme]-L-cysteine.; S-ubiquitinyl-[E1 ubiquitin-activating enzyme]-L-cysteine + [acceptor protein]-N-terminal-amino acid = [E1 ubiquitin-activating enzyme]-L-cysteine + N-terminal-ubiquitinyl-[acceptor protein].
- Putative E3 ubiquitin-protein ligase ubr7 (EC 2.3.2.27), 1 protein: S-ubiquitinyl-[E2 ubiquitin-conjugating enzyme]-L-cysteine + [acceptor protein]-L-lysine = [E2 ubiquitin-conjugating enzyme]-L-cysteine + N(6)-ubiquitinyl-[acceptor protein]-L-lysine.
- Anaphase-promoting complex subunit 11 (EC 6.3.2.-), 1 protein
- Anaphase-promoting complex subunit 9, 1 protein
- Ubiquitin ligase-binding protein BUL1, 1 protein
- Ubiquitin ligase-binding protein BUL2, 1 protein
- Anaphase-promoting complex subunit CDC16, 1 protein
- Anaphase-promoting complex subunit CDC23, 1 protein
- Anaphase-promoting complex subunit CDC27, 1 protein
- Ubiquitin-conjugating enzyme E2-34 kDa (EC 2.3.2.23), 1 protein: S-ubiquitinyl-[E1 ubiquitin-activating enzyme]-L-cysteine + [E2 ubiquitin-conjugating enzyme]-L-cysteine = [E1 ubiquitin-activating enzyme]-L-cysteine + S-ubiquitinyl-[E2 ubiquitin-conjugating enzyme]-L-cysteine.
- Cell division control protein 4, 1 protein
- F-box protein DAS1, 1 protein
- Anaphase-promoting complex subunit DOC1, 1 protein
- SCF E3 ubiquitin ligase complex F-box protein GRR1, 1 protein
- E3 ubiquitin-protein ligase HEL1 (EC 2.3.2.31), 1 protein: [E2 ubiquitin-conjugating enzyme]-S-ubiquitinyl-L-cysteine + [acceptor protein]-L-lysine = [E2 ubiquitin-conjugating enzyme]-L-cysteine + [acceptor protein]-N(6)-ubiquitinyl-L-lysine.
- E3 ubiquitin-protein ligase HEL2 (EC 2.3.2.27), 1 protein: S-ubiquitinyl-[E2 ubiquitin-conjugating enzyme]-L-cysteine + [acceptor protein]-L-lysine = [E2 ubiquitin-conjugating enzyme]-L-cysteine + N(6)-ubiquitinyl-[acceptor protein]-L-lysine.
- RING-box protein HRT1, 1 protein
- F-box protein HRT3, 1 protein
- E3 ubiquitin-protein ligase HUL5 (EC 2.3.2.26), 1 protein: S-ubiquitinyl-[E2 ubiquitin-conjugating enzyme]-L-cysteine + [acceptor protein]-L-lysine = [E2 ubiquitin-conjugating enzyme]-L-cysteine + N(6)-ubiquitinyl-[acceptor protein]-L-lysine.
- ATP-dependent DNA repair protein/ubiquitin-protein ligase E3 IRC20 (EC 2.3.2.27, 3.6.4.-), 1 protein: S-ubiquitinyl-[E2 ubiquitin-conjugating enzyme]-L-cysteine + [acceptor protein]-L-lysine = [E2 ubiquitin-conjugating enzyme]-L-cysteine + N(6)-ubiquitinyl-[acceptor protein]-L-lysine.; ATP + H2O = ADP + phosphate + H(+)
- E3 ubiquitin-protein ligase ITT1 (EC 2.3.2.31), 1 protein: [E2 ubiquitin-conjugating enzyme]-S-ubiquitinyl-L-cysteine + [acceptor protein]-L-lysine = [E2 ubiquitin-conjugating enzyme]-L-cysteine + [acceptor protein]-N(6)-ubiquitinyl-L-lysine.
- E3 ubiquitin-protein ligase MAG2 (EC 2.3.2.27), 1 protein: S-ubiquitinyl-[E2 ubiquitin-conjugating enzyme]-L-cysteine + [acceptor protein]-L-lysine = [E2 ubiquitin-conjugating enzyme]-L-cysteine + N(6)-ubiquitinyl-[acceptor protein]-L-lysine.
- Mitochondrial distribution and morphology protein 30, 1 protein
- F-box protein MET30, 1 protein
- Ubiquitin-conjugating enzyme variant MMS2, 1 protein
- Anaphase-promoting complex subunit MND2, 1 protein
- General negative regulator of transcription subunit 4 (EC 2.3.2.27), 1 protein: S-ubiquitinyl-[E2 ubiquitin-conjugating enzyme]-L-cysteine + [acceptor protein]-L-lysine = [E2 ubiquitin-conjugating enzyme]-L-cysteine + N(6)-ubiquitinyl-[acceptor protein]-L-lysine.
- E3 ubiquitin-protein ligase PIB1 (EC 2.3.2.27), 1 protein: S-ubiquitinyl-[E2 ubiquitin-conjugating enzyme]-L-cysteine + [acceptor protein]-L-lysine = [E2 ubiquitin-conjugating enzyme]-L-cysteine + N(6)-ubiquitinyl-[acceptor protein]-L-lysine.
- E3 ubiquitin-protein ligase RMD5 (EC 2.3.2.27), 1 protein: S-ubiquitinyl-[E2 ubiquitin-conjugating enzyme]-L-cysteine + [acceptor protein]-L-lysine = [E2 ubiquitin-conjugating enzyme]-L-cysteine + N(6)-ubiquitinyl-[acceptor protein]-L-lysine.
- Cullin-8, 1 protein
- SCF-associated factor 1, 1 protein
- Suppressor of kinetochore protein 1, 1 protein
- F-box protein SKP2, 1 protein
- E3 ubiquitin-protein ligase complex SLX5-SLX8 subunit SLX5 (EC 2.3.2.27), 1 protein: S-ubiquitinyl-[E2 ubiquitin-conjugating enzyme]-L-cysteine + [acceptor protein]-L-lysine = [E2 ubiquitin-conjugating enzyme]-L-cysteine + N(6)-ubiquitinyl-[acceptor protein]-L-lysine.
- E3 ubiquitin-protein ligase complex SLX5-SLX8 subunit SLX8 (EC 2.3.2.27), 1 protein: S-ubiquitinyl-[E2 ubiquitin-conjugating enzyme]-L-cysteine + [acceptor protein]-L-lysine = [E2 ubiquitin-conjugating enzyme]-L-cysteine + N(6)-ubiquitinyl-[acceptor protein]-L-lysine.
- ERAD-associated E3 ubiquitin-protein ligase DOA10 (EC 2.3.2.27), 1 protein: S-ubiquitinyl-[E2 ubiquitin-conjugating enzyme]-L-cysteine + [acceptor protein]-L-lysine = [E2 ubiquitin-conjugating enzyme]-L-cysteine + N(6)-ubiquitinyl-[acceptor protein]-L-lysine.
- Anaphase-promoting complex subunit SWM1, 1 protein
- E3 ubiquitin-protein ligase TOM1 (EC 2.3.2.26), 1 protein: S-ubiquitinyl-[E2 ubiquitin-conjugating enzyme]-L-cysteine + [acceptor protein]-L-lysine = [E2 ubiquitin-conjugating enzyme]-L-cysteine + N(6)-ubiquitinyl-[acceptor protein]-L-lysine.
- Transmembrane E3 ubiquitin-protein ligase 1 (EC 2.3.2.27), 1 protein: S-ubiquitinyl-[E2 ubiquitin-conjugating enzyme]-L-cysteine + [acceptor protein]-L-lysine = [E2 ubiquitin-conjugating enzyme]-L-cysteine + N(6)-ubiquitinyl-[acceptor protein]-L-lysine.
- F-box protein UCC1, 1 protein
- E4 ubiquitin-protein ligase UFD2 (EC 2.3.2.27), 1 protein: S-ubiquitinyl-[E2 ubiquitin-conjugating enzyme]-L-cysteine + [acceptor protein]-L-lysine = [E2 ubiquitin-conjugating enzyme]-L-cysteine + N(6)-ubiquitinyl-[acceptor protein]-L-lysine.
- Ubiquitin ligase complex F-box protein UFO1, 1 protein
- F-box protein YDR131C, 1 protein
- F-box protein YDR306C, 1 protein
- F-box protein YLR352W, 1 protein
- E3 ubiquitin-protein ligase NEDD4-like (EC 2.3.2.26), 1 protein: S-ubiquitinyl-[E2 ubiquitin-conjugating enzyme]-L-cysteine + [acceptor protein]-L-lysine = [E2 ubiquitin-conjugating enzyme]-L-cysteine + N(6)-ubiquitinyl-[acceptor protein]-L-lysine.
- E3 ubiquitin-protein ligase arkadia (EC 2.3.2.27), 1 protein: S-ubiquitinyl-[E2 ubiquitin-conjugating enzyme]-L-cysteine + [acceptor protein]-L-lysine = [E2 ubiquitin-conjugating enzyme]-L-cysteine + N(6)-ubiquitinyl-[acceptor protein]-L-lysine.
- E3 ubiquitin-protein ligase RNF12 (EC 2.3.2.27), 1 protein: S-ubiquitinyl-[E2 ubiquitin-conjugating enzyme]-L-cysteine + [acceptor protein]-L-lysine = [E2 ubiquitin-conjugating enzyme]-L-cysteine + N(6)-ubiquitinyl-[acceptor protein]-L-lysine.
- Probable E3 ubiquitin-protein ligase RNF144A (EC 2.3.2.31), 1 protein: [E2 ubiquitin-conjugating enzyme]-S-ubiquitinyl-L-cysteine + [acceptor protein]-L-lysine = [E2 ubiquitin-conjugating enzyme]-L-cysteine + [acceptor protein]-N(6)-ubiquitinyl-L-lysine.
- Tripartite motif containing 13, 1 protein
- Protein spotted leaf 11 (EC 2.3.2.27), 1 protein: S-ubiquitinyl-[E2 ubiquitin-conjugating enzyme]-L-cysteine + [acceptor protein]-L-lysine = [E2 ubiquitin-conjugating enzyme]-L-cysteine + N(6)-ubiquitinyl-[acceptor protein]-L-lysine.
- E3 ubiquitin-protein ligase Bre1 (EC 2.3.2.27), 1 protein: S-ubiquitinyl-[E2 ubiquitin-conjugating enzyme]-L-cysteine + [acceptor protein]-L-lysine = [E2 ubiquitin-conjugating enzyme]-L-cysteine + N(6)-ubiquitinyl-[acceptor protein]-L-lysine.
- Ubiquitin-conjugating enzyme E2Q-like protein CG4502 (EC 2.3.2.23), 1 protein: S-ubiquitinyl-[E1 ubiquitin-activating enzyme]-L-cysteine + [E2 ubiquitin-conjugating enzyme]-L-cysteine = [E1 ubiquitin-activating enzyme]-L-cysteine + S-ubiquitinyl-[E2 ubiquitin-conjugating enzyme]-L-cysteine.
- Protein fem-1 homolog CG6966, 1 protein
- E3 ubiquitin-protein ligase RNF181 homolog (EC 2.3.2.27), 1 protein: S-ubiquitinyl-[E2 ubiquitin-conjugating enzyme]-L-cysteine + [acceptor protein]-L-lysine = [E2 ubiquitin-conjugating enzyme]-L-cysteine + N(6)-ubiquitinyl-[acceptor protein]-L-lysine.
- Cullin homolog 1, 1 protein
- DDB1- and CUL4-associated factor 12 homolog, 1 protein
- Zinc finger SWIM domain-containing protein 8 homolog, 1 protein
- E3 ubiquitin-protein ligase Fancl (EC 2.3.2.27), 1 protein: S-ubiquitinyl-[E2 ubiquitin-conjugating enzyme]-L-cysteine + [acceptor protein]-L-lysine = [E2 ubiquitin-conjugating enzyme]-L-cysteine + N(6)-ubiquitinyl-[acceptor protein]-L-lysine.
- Probable E3 ubiquitin-protein ligase HERC2 (EC 2.3.2.26), 1 protein: S-ubiquitinyl-[E2 ubiquitin-conjugating enzyme]-L-cysteine + [acceptor protein]-L-lysine = [E2 ubiquitin-conjugating enzyme]-L-cysteine + N(6)-ubiquitinyl-[acceptor protein]-L-lysine.
- E3 ubiquitin-protein ligase Iruka (EC 2.3.2.27), 1 protein: S-ubiquitinyl-[E2 ubiquitin-conjugating enzyme]-L-cysteine + [acceptor protein]-L-lysine = [E2 ubiquitin-conjugating enzyme]-L-cysteine + N(6)-ubiquitinyl-[acceptor protein]-L-lysine.
- E3 ubiquitin-protein ligase Kcmf1 (EC 2.3.2.27), 1 protein: S-ubiquitinyl-[E2 ubiquitin-conjugating enzyme]-L-cysteine + [acceptor protein]-L-lysine = [E2 ubiquitin-conjugating enzyme]-L-cysteine + N(6)-ubiquitinyl-[acceptor protein]-L-lysine.
- Leucine-zipper-like transcriptional regulator 1 homolog, 1 protein
- E3 ubiquitin-protein ligase Nedd-4 (EC 2.3.2.26), 1 protein: S-ubiquitinyl-[E2 ubiquitin-conjugating enzyme]-L-cysteine + [acceptor protein]-L-lysine = [E2 ubiquitin-conjugating enzyme]-L-cysteine + N(6)-ubiquitinyl-[acceptor protein]-L-lysine.
- RING-box protein 1A, 1 protein
- RING-box protein 1B, 1 protein
- E3 ubiquitin-protein ligase Smurf1 (EC 2.3.2.26), 1 protein: S-ubiquitinyl-[E2 ubiquitin-conjugating enzyme]-L-cysteine + [acceptor protein]-L-lysine = [E2 ubiquitin-conjugating enzyme]-L-cysteine + N(6)-ubiquitinyl-[acceptor protein]-L-lysine.
- E3 ubiquitin-protein ligase Su(dx) (EC 2.3.2.26), 1 protein: S-ubiquitinyl-[E2 ubiquitin-conjugating enzyme]-L-cysteine + [acceptor protein]-L-lysine = [E2 ubiquitin-conjugating enzyme]-L-cysteine + N(6)-ubiquitinyl-[acceptor protein]-L-lysine.
- Ubiquitin-conjugating enzyme E2-22 kDa (EC 2.3.2.23), 1 protein: S-ubiquitinyl-[E1 ubiquitin-activating enzyme]-L-cysteine + [E2 ubiquitin-conjugating enzyme]-L-cysteine = [E1 ubiquitin-activating enzyme]-L-cysteine + S-ubiquitinyl-[E2 ubiquitin-conjugating enzyme]-L-cysteine.
- E3 ubiquitin-protein ligase Ubr3 (EC 2.3.2.27), 1 protein: S-ubiquitinyl-[E2 ubiquitin-conjugating enzyme]-L-cysteine + [acceptor protein]-L-lysine = [E2 ubiquitin-conjugating enzyme]-L-cysteine + N(6)-ubiquitinyl-[acceptor protein]-L-lysine.
- E3 ubiquitin-protein ligase Ufd4 (EC 2.3.2.26), 1 protein: S-ubiquitinyl-[E2 ubiquitin-conjugating enzyme]-L-cysteine + [acceptor protein]-L-lysine = [E2 ubiquitin-conjugating enzyme]-L-cysteine + N(6)-ubiquitinyl-[acceptor protein]-L-lysine.
- Protein Vhl, 1 protein
- GATOR2 complex protein Wdr24 (EC 2.3.2.27), 1 protein: S-ubiquitinyl-[E2 ubiquitin-conjugating enzyme]-L-cysteine + [acceptor protein]-L-lysine = [E2 ubiquitin-conjugating enzyme]-L-cysteine + N(6)-ubiquitinyl-[acceptor protein]-L-lysine.
- Protein deltex (EC 2.3.2.27), 1 protein: S-ubiquitinyl-[E2 ubiquitin-conjugating enzyme]-L-cysteine + [acceptor protein]-L-lysine = [E2 ubiquitin-conjugating enzyme]-L-cysteine + N(6)-ubiquitinyl-[acceptor protein]-L-lysine.
- E3 ubiquitin-protein ligase goliath (EC 2.3.2.27), 1 protein: S-ubiquitinyl-[E2 ubiquitin-conjugating enzyme]-L-cysteine + [acceptor protein]-L-lysine = [E2 ubiquitin-conjugating enzyme]-L-cysteine + N(6)-ubiquitinyl-[acceptor protein]-L-lysine.
- E3 ubiquitin-protein ligase Godzilla (EC 2.3.2.27), 1 protein: S-ubiquitinyl-[E2 ubiquitin-conjugating enzyme]-L-cysteine + [acceptor protein]-L-lysine = [E2 ubiquitin-conjugating enzyme]-L-cysteine + N(6)-ubiquitinyl-[acceptor protein]-L-lysine.
- E3 ubiquitin-protein ligase highwire (EC 2.3.2.33), 1 protein: [E2 ubiquitin-conjugating enzyme]-S-ubiquitinyl-L-cysteine + [acceptor protein]-L-threonine = [E2 ubiquitin-conjugating enzyme]-L-cysteine + [acceptor protein]-3-O-ubiquitinyl-L-threonine.
- E3 ubiquitin-protein ligase hyd (EC 2.3.2.26), 1 protein: S-ubiquitinyl-[E2 ubiquitin-conjugating enzyme]-L-cysteine + [acceptor protein]-L-lysine = [E2 ubiquitin-conjugating enzyme]-L-cysteine + N(6)-ubiquitinyl-[acceptor protein]-L-lysine.
- Protein lethal(2)denticleless, 1 protein
- Protein mahjong, 1 protein
- E3 ubiquitin-protein ligase mind-bomb (EC 2.3.2.27), 1 protein: S-ubiquitinyl-[E2 ubiquitin-conjugating enzyme]-L-cysteine + [acceptor protein]-L-lysine = [E2 ubiquitin-conjugating enzyme]-L-cysteine + N(6)-ubiquitinyl-[acceptor protein]-L-lysine.
- E3 ubiquitin-protein ligase msl-2 (EC 2.3.2.27), 1 protein: S-ubiquitinyl-[E2 ubiquitin-conjugating enzyme]-L-cysteine + [acceptor protein]-L-lysine = [E2 ubiquitin-conjugating enzyme]-L-cysteine + N(6)-ubiquitinyl-[acceptor protein]-L-lysine.
- Protein roadkill, 1 protein
- Probable E3 ubiquitin-protein ligase sinah (EC 2.3.2.27), 1 protein: S-ubiquitinyl-[E2 ubiquitin-conjugating enzyme]-L-cysteine + [acceptor protein]-L-lysine = [E2 ubiquitin-conjugating enzyme]-L-cysteine + N(6)-ubiquitinyl-[acceptor protein]-L-lysine.
- E3 ubiquitin-protein ligase HRD1 (EC 2.3.2.27), 1 protein: S-ubiquitinyl-[E2 ubiquitin-conjugating enzyme]-L-cysteine + [acceptor protein]-L-lysine = [E2 ubiquitin-conjugating enzyme]-L-cysteine + N(6)-ubiquitinyl-[acceptor protein]-L-lysine.
- Probable E3 ubiquitin-protein ligase TOM1 (EC 2.3.2.26), 1 protein: S-ubiquitinyl-[E2 ubiquitin-conjugating enzyme]-L-cysteine + [acceptor protein]-L-lysine = [E2 ubiquitin-conjugating enzyme]-L-cysteine + N(6)-ubiquitinyl-[acceptor protein]-L-lysine.
- E3 ubiquitin-protein ligase TOM1-like (EC 2.3.2.26), 1 protein: S-ubiquitinyl-[E2 ubiquitin-conjugating enzyme]-L-cysteine + [acceptor protein]-L-lysine = [E2 ubiquitin-conjugating enzyme]-L-cysteine + N(6)-ubiquitinyl-[acceptor protein]-L-lysine.
- Probable E3 ubiquitin ligase complex SCF subunit scon-2, 1 protein
- E3 ubiquitin ligase complex SCF subunit scon-3, 1 protein
- Putative E3 ubiquitin-protein ligase C36B7.05c (EC 2.3.2.27), 1 protein: S-ubiquitinyl-[E2 ubiquitin-conjugating enzyme]-L-cysteine + [acceptor protein]-L-lysine = [E2 ubiquitin-conjugating enzyme]-L-cysteine + N(6)-ubiquitinyl-[acceptor protein]-L-lysine.
- E3 ubiquitin-protein ligase hel2 (EC 2.3.2.27), 1 protein: S-ubiquitinyl-[E2 ubiquitin-conjugating enzyme]-L-cysteine + [acceptor protein]-L-lysine = [E2 ubiquitin-conjugating enzyme]-L-cysteine + N(6)-ubiquitinyl-[acceptor protein]-L-lysine.
- E3 ubiquitin-protein ligase brl1 (EC 2.3.2.27), 1 protein: S-ubiquitinyl-[E2 ubiquitin-conjugating enzyme]-L-cysteine + [acceptor protein]-L-lysine = [E2 ubiquitin-conjugating enzyme]-L-cysteine + N(6)-ubiquitinyl-[acceptor protein]-L-lysine.
- E3 ubiquitin-protein ligase brl2 (EC 2.3.2.27), 1 protein: S-ubiquitinyl-[E2 ubiquitin-conjugating enzyme]-L-cysteine + [acceptor protein]-L-lysine = [E2 ubiquitin-conjugating enzyme]-L-cysteine + N(6)-ubiquitinyl-[acceptor protein]-L-lysine.
- BTB/POZ domain-containing protein 2, 1 protein
- BTB/POZ domain-containing protein 3, 1 protein
- Cell division cycle protein cdt2, 1 protein
- Peptidyl-prolyl cis-trans isomerase cyp8 (EC 2.3.2.27, 5.2.1.8), 1 protein: [protein]-peptidylproline (omega=180) = [protein]-peptidylproline (omega=0); S-ubiquitinyl-[E2 ubiquitin-conjugating enzyme]-L-cysteine + [acceptor protein]-L-lysine = [E2 ubiquitin-conjugating enzyme]-L-cysteine + N(6)-ubiquitinyl-[acceptor protein]-L-lysine.
- E3 ubiquitin-protein ligase dbl4 (EC 2.3.2.31), 1 protein: [E2 ubiquitin-conjugating enzyme]-S-ubiquitinyl-L-cysteine + [acceptor protein]-L-lysine = [E2 ubiquitin-conjugating enzyme]-L-cysteine + [acceptor protein]-N(6)-ubiquitinyl-L-lysine.
- ERAD-associated E3 ubiquitin-protein ligase doa10 (EC 2.3.2.27), 1 protein: S-ubiquitinyl-[E2 ubiquitin-conjugating enzyme]-L-cysteine + [acceptor protein]-L-lysine = [E2 ubiquitin-conjugating enzyme]-L-cysteine + N(6)-ubiquitinyl-[acceptor protein]-L-lysine.
- DSC E3 ubiquitin ligase complex subunit 1 (EC 2.3.2.27), 1 protein: S-ubiquitinyl-[E2 ubiquitin-conjugating enzyme]-L-cysteine + [acceptor protein]-L-lysine = [E2 ubiquitin-conjugating enzyme]-L-cysteine + N(6)-ubiquitinyl-[acceptor protein]-L-lysine.
- DSC E3 ubiquitin ligase complex subunit 2 (EC 2.3.2.27), 1 protein: S-ubiquitinyl-[E2 ubiquitin-conjugating enzyme]-L-cysteine + [acceptor protein]-L-lysine = [E2 ubiquitin-conjugating enzyme]-L-cysteine + N(6)-ubiquitinyl-[acceptor protein]-L-lysine.
- DSC E3 ubiquitin ligase complex subunit 3, 1 protein
- DSC E3 ubiquitin ligase complex subunit 4, 1 protein
- F-box DNA helicase protein 1 (EC 5.6.2.4), 1 protein: Couples ATP hydrolysis with the unwinding of duplex DNA by translocating in the 3'-5' direction.; ATP + H2O = ADP + phosphate + H(+)
- E3 ubiquitin-protein ligase gid2 (EC 2.3.2.27), 1 protein: S-ubiquitinyl-[E2 ubiquitin-conjugating enzyme]-L-cysteine + [acceptor protein]-L-lysine = [E2 ubiquitin-conjugating enzyme]-L-cysteine + N(6)-ubiquitinyl-[acceptor protein]-L-lysine.
- ERAD-associated E3 ubiquitin-protein ligase hrd1 (EC 2.3.2.27), 1 protein: S-ubiquitinyl-[E2 ubiquitin-conjugating enzyme]-L-cysteine + [acceptor protein]-L-lysine = [E2 ubiquitin-conjugating enzyme]-L-cysteine + N(6)-ubiquitinyl-[acceptor protein]-L-lysine.
- E3 ubiquitin-protein ligase itt1 (EC 2.3.2.31), 1 protein: [E2 ubiquitin-conjugating enzyme]-S-ubiquitinyl-L-cysteine + [acceptor protein]-L-lysine = [E2 ubiquitin-conjugating enzyme]-L-cysteine + [acceptor protein]-N(6)-ubiquitinyl-L-lysine.
- Ubiquitin-conjugating enzyme spm2, 1 protein
- Probable E3 ubiquitin-protein ligase mug30 (EC 2.3.2.26), 1 protein: S-ubiquitinyl-[E2 ubiquitin-conjugating enzyme]-L-cysteine + [acceptor protein]-L-lysine = [E2 ubiquitin-conjugating enzyme]-L-cysteine + N(6)-ubiquitinyl-[acceptor protein]-L-lysine.
- Ubiquitin-conjugating enzyme E2 enzyme activator pex22, 1 protein
- F-box protein pof13, 1 protein
- F-box protein pof15, 1 protein
- E3 ubiquitin-protein ligase ptr1 (EC 2.3.2.26), 1 protein: S-ubiquitinyl-[E2 ubiquitin-conjugating enzyme]-L-cysteine + [acceptor protein]-L-lysine = [E2 ubiquitin-conjugating enzyme]-L-cysteine + N(6)-ubiquitinyl-[acceptor protein]-L-lysine.
- E3 ubiquitin-protein ligase pub1 (EC 2.3.2.26), 1 protein: S-ubiquitinyl-[E2 ubiquitin-conjugating enzyme]-L-cysteine + [acceptor protein]-L-lysine = [E2 ubiquitin-conjugating enzyme]-L-cysteine + N(6)-ubiquitinyl-[acceptor protein]-L-lysine.
- E3 ubiquitin-protein ligase pub2 (EC 2.3.2.26), 1 protein: S-ubiquitinyl-[E2 ubiquitin-conjugating enzyme]-L-cysteine + [acceptor protein]-L-lysine = [E2 ubiquitin-conjugating enzyme]-L-cysteine + N(6)-ubiquitinyl-[acceptor protein]-L-lysine.
- E3 ubiquitin-protein ligase pub3 (EC 2.3.2.26), 1 protein: S-ubiquitinyl-[E2 ubiquitin-conjugating enzyme]-L-cysteine + [acceptor protein]-L-lysine = [E2 ubiquitin-conjugating enzyme]-L-cysteine + N(6)-ubiquitinyl-[acceptor protein]-L-lysine.
- DNA-dependent ATPase/E3 ubiquitin-protein ligase rad8 (EC 2.3.2.27, 3.6.4.-), 1 protein: S-ubiquitinyl-[E2 ubiquitin-conjugating enzyme]-L-cysteine + [acceptor protein]-L-lysine = [E2 ubiquitin-conjugating enzyme]-L-cysteine + N(6)-ubiquitinyl-[acceptor protein]-L-lysine.; ATP + H2O = ADP + phosphate + H(+)
- E3 ubiquitin-protein ligase rbx1 (EC 2.3.2.27), 1 protein: S-ubiquitinyl-[E2 ubiquitin-conjugating enzyme]-L-cysteine + [acceptor protein]-L-lysine = [E2 ubiquitin-conjugating enzyme]-L-cysteine + N(6)-ubiquitinyl-[acceptor protein]-L-lysine.
- E3 ubiquitin-protein ligase complex slx8-rfp subunit rfp1 (EC 2.3.2.27), 1 protein: S-ubiquitinyl-[E2 ubiquitin-conjugating enzyme]-L-cysteine + [acceptor protein]-L-lysine = [E2 ubiquitin-conjugating enzyme]-L-cysteine + N(6)-ubiquitinyl-[acceptor protein]-L-lysine.
- E3 ubiquitin-protein ligase complex slx8-rfp subunit rfp2 (EC 2.3.2.27), 1 protein: S-ubiquitinyl-[E2 ubiquitin-conjugating enzyme]-L-cysteine + [acceptor protein]-L-lysine = [E2 ubiquitin-conjugating enzyme]-L-cysteine + N(6)-ubiquitinyl-[acceptor protein]-L-lysine.
- E3 ubiquitin-protein ligase complex slx8-rfp subunit slx8 (EC 2.3.2.27), 1 protein: S-ubiquitinyl-[E2 ubiquitin-conjugating enzyme]-L-cysteine + [acceptor protein]-L-lysine = [E2 ubiquitin-conjugating enzyme]-L-cysteine + N(6)-ubiquitinyl-[acceptor protein]-L-lysine.
- Ubiquitin-conjugating enzyme E2-20 kDa (EC 2.3.2.23), 1 protein: S-ubiquitinyl-[E1 ubiquitin-activating enzyme]-L-cysteine + [E2 ubiquitin-conjugating enzyme]-L-cysteine = [E1 ubiquitin-activating enzyme]-L-cysteine + S-ubiquitinyl-[E2 ubiquitin-conjugating enzyme]-L-cysteine.
- Ubiquitin-conjugating enzyme E2 15 (EC 2.3.2.23), 1 protein: S-ubiquitinyl-[E1 ubiquitin-activating enzyme]-L-cysteine + [E2 ubiquitin-conjugating enzyme]-L-cysteine = [E1 ubiquitin-activating enzyme]-L-cysteine + S-ubiquitinyl-[E2 ubiquitin-conjugating enzyme]-L-cysteine.
- E3 ubiquitin-protein ligase ubr1 (EC 2.3.2.27), 1 protein: S-ubiquitinyl-[E2 ubiquitin-conjugating enzyme]-L-cysteine + [acceptor protein]-L-lysine = [E2 ubiquitin-conjugating enzyme]-L-cysteine + N(6)-ubiquitinyl-[acceptor protein]-L-lysine.
- Ubiquitin conjugation factor E4 (EC 2.3.2.-), 1 protein
- BTB/POZ domain and ankyrin repeat-containing protein COCH, 1 protein
- B-type cell cycle switch protein ccs52A, 1 protein
- B-type cell cycle switch protein ccs52B, 1 protein
- Putative E3 ubiquitin-protein ligase LIN (EC 2.3.2.27), 1 protein: S-ubiquitinyl-[E2 ubiquitin-conjugating enzyme]-L-cysteine + [acceptor protein]-L-lysine = [E2 ubiquitin-conjugating enzyme]-L-cysteine + N(6)-ubiquitinyl-[acceptor protein]-L-lysine.
- BTB/POZ domain and ankyrin repeat-containing protein NOOT1, 1 protein
- BTB/POZ domain and ankyrin repeat-containing protein NOOT2, 1 protein
- U-box domain-containing protein 1 (EC 2.3.2.27), 1 protein: S-ubiquitinyl-[E2 ubiquitin-conjugating enzyme]-L-cysteine + [acceptor protein]-L-lysine = [E2 ubiquitin-conjugating enzyme]-L-cysteine + N(6)-ubiquitinyl-[acceptor protein]-L-lysine.
- E3 ubiquitin-protein ligase IpaH1.4 (EC 2.3.2.27), 1 protein: S-ubiquitinyl-[E2 ubiquitin-conjugating enzyme]-L-cysteine + [acceptor protein]-L-lysine = [E2 ubiquitin-conjugating enzyme]-L-cysteine + N(6)-ubiquitinyl-[acceptor protein]-L-lysine.
- E3 ubiquitin-protein ligase IpaH2.5 (EC 2.3.2.27), 1 protein: S-ubiquitinyl-[E2 ubiquitin-conjugating enzyme]-L-cysteine + [acceptor protein]-L-lysine = [E2 ubiquitin-conjugating enzyme]-L-cysteine + N(6)-ubiquitinyl-[acceptor protein]-L-lysine.
- E3 ubiquitin-protein ligase ipaH7.8 (EC 2.3.2.27), 1 protein: S-ubiquitinyl-[E2 ubiquitin-conjugating enzyme]-L-cysteine + [acceptor protein]-L-lysine = [E2 ubiquitin-conjugating enzyme]-L-cysteine + N(6)-ubiquitinyl-[acceptor protein]-L-lysine.
- E3 ubiquitin-protein ligase ipaH9.8 (EC 2.3.2.27), 1 protein: S-ubiquitinyl-[E2 ubiquitin-conjugating enzyme]-L-cysteine + [acceptor protein]-L-lysine = [E2 ubiquitin-conjugating enzyme]-L-cysteine + N(6)-ubiquitinyl-[acceptor protein]-L-lysine.
- Putative E3 ubiquitin-protein ligase LIN-1 (EC 2.3.2.27), 1 protein: S-ubiquitinyl-[E2 ubiquitin-conjugating enzyme]-L-cysteine + [acceptor protein]-L-lysine = [E2 ubiquitin-conjugating enzyme]-L-cysteine + N(6)-ubiquitinyl-[acceptor protein]-L-lysine.
- Putative E3 ubiquitin-protein ligase LIN-2 (EC 2.3.2.27), 1 protein: S-ubiquitinyl-[E2 ubiquitin-conjugating enzyme]-L-cysteine + [acceptor protein]-L-lysine = [E2 ubiquitin-conjugating enzyme]-L-cysteine + N(6)-ubiquitinyl-[acceptor protein]-L-lysine.
- E3 ubiquitin-protein ligase MIR2 (EC 2.3.2.27), 1 protein: S-ubiquitinyl-[E2 ubiquitin-conjugating enzyme]-L-cysteine + [acceptor protein]-L-lysine = [E2 ubiquitin-conjugating enzyme]-L-cysteine + N(6)-ubiquitinyl-[acceptor protein]-L-lysine.
- BTB/POZ domain and ankyrin repeat-containing protein BOP, 1 protein
- Ubiquitin-conjugating enzyme E2 activator PEX22, 1 protein
- Peroxisome assembly protein 10 (EC 2.3.2.27), 1 protein: S-ubiquitinyl-[E2 ubiquitin-conjugating enzyme]-L-cysteine + [acceptor protein]-L-lysine = [E2 ubiquitin-conjugating enzyme]-L-cysteine + N(6)-ubiquitinyl-[acceptor protein]-L-lysine.
- Peroxisome assembly protein 2 (EC 2.3.2.36), 1 protein: [E2 ubiquitin-conjugating enzyme]-S-ubiquitinyl-L-cysteine + [acceptor protein]-L-cysteine = [E2 ubiquitin-conjugating enzyme]-L-cysteine + [acceptor protein]-S-ubiquitinyl-L-cysteine.
- Ubiquitin-conjugating enzyme E2 RAD6 (EC 2.3.2.23), 1 protein: S-ubiquitinyl-[E1 ubiquitin-activating enzyme]-L-cysteine + [E2 ubiquitin-conjugating enzyme]-L-cysteine = [E1 ubiquitin-activating enzyme]-L-cysteine + S-ubiquitinyl-[E2 ubiquitin-conjugating enzyme]-L-cysteine.
- E3 ubiquitin-protein ligase RMA1H1 (EC 2.3.2.27), 1 protein: S-ubiquitinyl-[E2 ubiquitin-conjugating enzyme]-L-cysteine + [acceptor protein]-L-lysine = [E2 ubiquitin-conjugating enzyme]-L-cysteine + N(6)-ubiquitinyl-[acceptor protein]-L-lysine.
- S-phase kinase-associated protein 1 homolog, 1 protein
- RING finger containing E3 ubiquitin-protein ligase WSV222 (EC 2.3.2.27), 1 protein: S-ubiquitinyl-[E2 ubiquitin-conjugating enzyme]-L-cysteine + [acceptor protein]-L-lysine = [E2 ubiquitin-conjugating enzyme]-L-cysteine + N(6)-ubiquitinyl-[acceptor protein]-L-lysine.
- RING finger containing E3 ubiquitin-protein ligase WSV403 (EC 2.3.2.27), 1 protein: S-ubiquitinyl-[E2 ubiquitin-conjugating enzyme]-L-cysteine + [acceptor protein]-L-lysine = [E2 ubiquitin-conjugating enzyme]-L-cysteine + N(6)-ubiquitinyl-[acceptor protein]-L-lysine.
- Probable ubiquitin-conjugating enzyme E2 L709 (EC 2.3.2.23), 1 protein: S-ubiquitinyl-[E1 ubiquitin-activating enzyme]-L-cysteine + [E2 ubiquitin-conjugating enzyme]-L-cysteine = [E1 ubiquitin-activating enzyme]-L-cysteine + S-ubiquitinyl-[E2 ubiquitin-conjugating enzyme]-L-cysteine.
- Probable ubiquitin-conjugating enzyme E2 R521 (EC 2.3.2.23), 1 protein: S-ubiquitinyl-[E1 ubiquitin-activating enzyme]-L-cysteine + [E2 ubiquitin-conjugating enzyme]-L-cysteine = [E1 ubiquitin-activating enzyme]-L-cysteine + S-ubiquitinyl-[E2 ubiquitin-conjugating enzyme]-L-cysteine.
- Probable bifunctional E2/E3 enzyme R795 (EC 2.3.2.27, 2.3.2.23), 1 protein: S-ubiquitinyl-[E2 ubiquitin-conjugating enzyme]-L-cysteine + [acceptor protein]-L-lysine = [E2 ubiquitin-conjugating enzyme]-L-cysteine + N(6)-ubiquitinyl-[acceptor protein]-L-lysine.; S-ubiquitinyl-[E1 ubiquitin-activating enzyme]-L-cysteine + [E2 ubiquitin-conjugating enzyme]-L-cysteine = [E1 ubiquitin-activating enzyme]-L-cysteine + S-ubiquitinyl-[E2 ubiquitin-conjugating enzyme]-L-cysteine.
- Probable ubiquitin-conjugating enzyme E2 L460 (EC 2.3.2.23), 1 protein: S-ubiquitinyl-[E1 ubiquitin-activating enzyme]-L-cysteine + [E2 ubiquitin-conjugating enzyme]-L-cysteine = [E1 ubiquitin-activating enzyme]-L-cysteine + S-ubiquitinyl-[E2 ubiquitin-conjugating enzyme]-L-cysteine.
- Ubiquitin-activating enzyme E1 3 (EC 6.2.1.45), 1 protein: ATP + ubiquitin + [E1 ubiquitin-activating enzyme]-L-cysteine = AMP + diphosphate + S-ubiquitinyl-[E1 ubiquitin-activating enzyme]-L-cysteine.
- Ubiquitin-conjugating enzyme E2-23 kDa (EC 2.3.2.23), 1 protein: S-ubiquitinyl-[E1 ubiquitin-activating enzyme]-L-cysteine + [E2 ubiquitin-conjugating enzyme]-L-cysteine = [E1 ubiquitin-activating enzyme]-L-cysteine + S-ubiquitinyl-[E2 ubiquitin-conjugating enzyme]-L-cysteine.
- Ubiquitin-activating enzyme E1 Y (EC 6.2.1.45), 1 protein: ATP + ubiquitin + [E1 ubiquitin-activating enzyme]-L-cysteine = AMP + diphosphate + S-ubiquitinyl-[E1 ubiquitin-activating enzyme]-L-cysteine.
- Probable E3 ubiquitin-protein ligase IE1 (EC 2.3.2.27), 1 protein: S-ubiquitinyl-[E2 ubiquitin-conjugating enzyme]-L-cysteine + [acceptor protein]-L-lysine = [E2 ubiquitin-conjugating enzyme]-L-cysteine + N(6)-ubiquitinyl-[acceptor protein]-L-lysine.
- Probable ubiquitin-conjugating enzyme E2 ECU01_1010 (EC 2.3.2.23), 1 protein: S-ubiquitinyl-[E1 ubiquitin-activating enzyme]-L-cysteine + [E2 ubiquitin-conjugating enzyme]-L-cysteine = [E1 ubiquitin-activating enzyme]-L-cysteine + S-ubiquitinyl-[E2 ubiquitin-conjugating enzyme]-L-cysteine.
